Target: MTX1
Organism: Homo sapiens
Identifier: Q13505
Protein name: Metaxin-1

Regulation collected from pathway and interaction resources:
E2F4 (Transcription factor E2F4) regulates transcription of MTX1 [HTRIdb; PMID 17531812]
TAL1 (T-cell acute lymphocytic leukemia protein 1) induces transcription of MTX1 [HTRI, HTRIdb, DoRothEA confidence D; PMID 20028976]
YY1 (Transcriptional repressor protein YY1) induces transcription of MTX1 [ORegAnno, DoRothEA confidence D; PMID 22951020]
hsa-miR-1-3p targets the mRNA of MTX1 [miRecords; PMID 15685193]

Intercellular roles and location: intracellular, transmembrane, transmembrane predicted